Text mining of the figure suggests these Homo sapiens genes: SRSF3, PTBP1, PTBP2

Caption: (A) The exon 4-excluded transcripts encode full length functional SRSF3. The exon 4-included transcripts were degraded via the NMD pathway, or may produce truncated SRSF3. In normal cells, SRSF3 regulates its own expression by inhibiting the exclusion of exon 4. (B) In cancer cells, overexpressed PTBP1 and PTBP2 bind to ESS motif and impair inclusion of exon 4, which then increases the expression of full length SRSF3 and promotes cell proliferation and transformation. Meantime, SRSF3, in turn, also promotes the expression of PTBP2.
Paper: PTBP1 and PTBP2 impaired autoregulation of SRSF3 in cancer cells. Jihua Guo, et al. Sci Rep. 2015;5:14548. PMC4586487, F6
Pathway figure: PTBP1 and PTBP2 impaired autoregulation of SRSF3 in cancer cells
